Coproporphyrin III ferrochelatase (gene CPFC, UniProt P32396, HMDBP13348); also called Water-soluble ferrochelatase

Organism: Bacillus subtilis subsp. subtilis str. 168
EC: 4.99.1.9
Specific function: Involved in coproporphyrin-dependent heme b biosynthesis (PubMed:25646457, PubMed:25908396). Catalyzes the insertion of ferrous iron into coproporphyrin III to form Fe-coproporphyrin III (PubMed:25646457, PubMed:25908396). It can also insert iron into protoporphyrin IX (PubMed:1459957, PubMed:8119288, PubMed:21052751, PubMed:25646457). Has weaker activity with 2,4 disulfonate, deuteroporphyrin and 2,4 hydroxyethyl (PubMed:25646457, PubMed:12761666). In vitro, can also use Zn(2+) or Cu(2+) (PubMed:8119288, PubMed:16140324, PubMed:21052751, PubMed:12761666).
Domains: Ferrochelatase (PF00762)

Associated metabolites
Deuteroporphyrin; Hydroxyethyl

Pathways
Biosynthesis of cofactors (map01240); Biosynthesis of secondary metabolites (map01110); Porphyrin and chlorophyll metabolism (map00860); protoheme biosynthesis

Gene Ontology
Biological process: heme biosynthetic process
Cellular component: cytoplasm
Molecular function: metal ion binding; ferrochelatase activity

References
PMID 9384377, PMID 1459957, PMID 9579061, PMID 8119288, PMID 25646457, PMID 25711532, PMID 25908396, PMID 28123057, PMID 9141132, PMID 9384565, PMID 12761666, PMID 16140324, PMID 17198378, PMID 21052751